Reaction: H2O + O2 + 5-Hydroxykynurenamine <-> H2O + NH3 + H2O2 + 4,6-Dihydroxyquinoline (SABIO-RK)
Pathways: Metabolic pathways; Tryptophan metabolism
KEGG Reaction: R04908